Compound: 6-Phospho-beta-D-glucosyl-(1,4)-D-glucose
KEGG compound C04534
Also called: Cellobiose 6'-phosphate; Cellobiose 6-phosphate

## Properties
* Formula: C12H23O14P
* Exact mass: 422.0825
* Mol weight: 422.28

## Reactions
* 6-Phospho-beta-D-glucosyl-(1,4)-D-glucose + H2O <=> D-Glucose + D-Glucose 6-phosphate (R00839, EC 3.2.1.86)
* ATP + Cellobiose <=> ADP + 6-Phospho-beta-D-glucosyl-(1,4)-D-glucose (R01441, EC 2.7.1.85)
* Protein N(pi)-phospho-L-histidine + Cellobiose <=> Protein histidine + 6-Phospho-beta-D-glucosyl-(1,4)-D-glucose (R11172, EC 2.7.1.205)

## Pathways
* Starch and sucrose metabolism (map00500)
* Phosphotransferase system (PTS) (map02060)

## Comment
* Same as: G10518

## Cross-references
* PubChem: 7141
* PDB-CCD: XYT[PDBj]
